An enzyme

Reaction
(1) NADPH + H2O = NADH + phosphate
(2) NADP+ + H2O = NAD+ + phosphate

Reactions in KEGG
NADPH + H2O <=> NADH + Orthophosphate (R12587)
NADP+ + H2O <=> Orthophosphate + NAD+ (R00118)

Substrates
NADPH; H2O; NADP+

Products
NADH; phosphate; NAD+

The enzyme described above: nocturnin
EC 3.1.3.108
Class: Hydrolases > Acting on ester bonds > Phosphoric-monoester hydrolases
Systematic name: NADPH 2'-phosphohydrolase
Also called: NOCT (gene name); nocturnin (curled); MJ0109 (gene name); NADP phosphatase; NADPase

Comment
The mammalian mitochondrial enzyme is a rhythmically expressed protein that regulates metabolism under the control of circadian clock. It has a slight preference for NADPH over NADP+. The archaeal enzyme, identified in Methanocaldococcus jannaschii, is bifunctional acting as NAD+ kinase (EC 2.7.1.23) and NADP+ phosphatase with a slight preference for NADP+ over NADPH.

Orthologs
nocturnin (NOCT, CCRN4L, K18764): human NOCT

History
EC 3.1.3.108 created 2020

References
Kawai S and Murata K. Structure and function of NAD kinase and NADP phosphatase: key enzymes that regulate the intracellular balance of NAD(H) and NADP(H). Biosci Biotechnol Biochem 72:919-30 (2008) PMID:18391451
Abshire ET et al. The structure of human Nocturnin reveals a conserved ribonuclease domain that represses target transcript translation and abundance in cells. Nucleic Acids Res 46:6257-6270 (2018) PMID:29860338
Estrella MA et al. Crystal Structure of Human Nocturnin Catalytic Domain. Sci Rep 8:16294 (2018) PMID:30389976
Estrella MA et al. The metabolites NADP(+) and NADPH are the targets of the circadian protein Nocturnin (Curled). Nat Commun 10:2367 (2019) PMID:31147539
